Naphthalene degradation (PW250759)

Organism: Pseudomonas putida
Category: Metabolic

Summary
Naphthalene degradation involves a series of enzymatic reactionsin which bacteria use as both a carbon and energy source. Naphthalene, a polycyclic aromatic hydrocarbon (PAH), enters bacterial cells by passive diffusion across the cell membrane due to its hydrophobicity. Once within the cell, naphthalene is activated by the enzyme naphthalene dioxygenase, which produces cis-1,2-dihydroxynaphthalene. This intermediate is further metabolized by a series of enzymatic reactions, including ring cleavage, hydroxylation, and oxidation, to produce metabolites such as Gentisate and Catechol, which enter the Tyrosine metabolism and benzoate degradation pathways for energy generation and biosynthesis.

Compounds and other labels in the diagram
2-Hydroxybenzaldehyde; 3-Fumarylpyruvate; Carbon dioxide; Fumaric acid; Gentisic acid; Hydrogen Ion; NAD; NADH; Naphthalene; Oxygen; Pyrocatechol; Pyruvic acid; Salicylic acid; Water